Pathway figure: Interleukin 6 Alters Localization of hMSH3, Leading to DNA Mismatch Repair Defects in Colorectal Cancer Cells
Paper: Interleukin 6 Alters Localization of hMSH3, Leading to DNA Mismatch Repair Defects in Colorectal Cancer Cells. Stephanie Tseng-Rogenski, et al. Gastroenterology. ;148(3):579-589. PMC4339542, F4a
Candidate Homo sapiens genes, from OCR of the figure and alias matching: APP, SUCLA2, IL6, IL6ST, KRAS, HRAS, NRAS, JAK1, PTPN11, STAT3, MAPK1, MAPK3, MAPK11, MAPK12, MAPK13, MAPK14, MAPK8, MAPK9, MAPK10, SOAT1, STAT1, STAT2, STAT4, STAT6, STAT5A, STAT5B, TF, LRPPRC, IL6R

Caption: (A) Schematic of the IL-6–IL-6R–STAT3 pathway and our strategy to inhibit the pathway. (B) Cells were stained with anti-hMSH3 antibody (green) and DAPI (blue) to monitor the hMSH3 localization upon various treatments. (C) Total cell extract was fractionated into cytosolic and nuclear fractions for Western blotting to quantitate the amount of cytosolic and/or nuclear hMSH3. Histone 3 (H3) is used as a nuclear marker and α-Tubulin serves as a cytosolic marker. N/C=nuclear to cytosolic ratio for hMSH3. N/C ratios of zero are fractions smaller than 0.1, and are not truly zero.
